Caption: Plausible Mechanism for Pyrano[2,3-c]pyrazole Synthesis
Paper: A New Pathway for the Preparation of Pyrano[2,3-c]pyrazoles and molecular Docking as Inhibitors of p38 MAP Kinase. Hai Truong Nguyen, et al. ACS Omega. 2022 May 24;7(20):17432-17443. PMC9134431, SF2
Pathway figure: Plausible Mechanism for Pyrano[2,3-c]pyrazole Synthesis
